# Pdss1, prenyl (solanesyl) diphosphate synthase, subunit 1 (Mus musculus)

Lipid-related gene in the LIPID MAPS Proteome Database (LMP001204). Gene ID 56075. UniProt Q33DR2.

Synonyms: 2610203G20Rik; 2700031G06Rik; TPT; TPT 1; Tprt; mDLP1; mSPS1
Alternate names: decaprenyl-diphosphate synthase subunit 1; trans-prenyltransferase 1; solanesyl-diphosphate synthase subunit 1; decaprenyl pyrophosphate synthase subunit 1; subunit 1 of solanesyl diphosphate synthase; decaprenyl pyrophosphate synthetase subunit 1; all-trans-decaprenyl-diphosphate synthase subunit 1
Map Location: 2 A3 2
EC Number: 2.5.1.91
Catalytic Activity: (2E,6E)-farnesyl diphosphate + 7 isopentenyl diphosphate = 7 diphosphate + all-trans-decaprenyl diphosphate. {ECO:0000269 PubMed:16262699}.
Cofactor: Name=Mg(2+); Xref=ChEBI:CHEBI:18420; Evidence={ECO:0000250}; Note=Binds 3 Mg(2+) ions per subunit. {ECO:0000250};
Function: Supplies decaprenyl diphosphate, the precursor for the side chain of the isoprenoid quinones ubiquinone-10. {ECO:0000269 PubMed:16262699}.
Pathway: Cofactor biosynthesis; ubiquinone biosynthesis.
Similarity: Belongs to the FPP/GGPP synthase family. {ECO:0000305}.
Subcellular Location: Mitochondrion {ECO:0000305}.
Subunit: Heterotetramer of 2 DPS1/TPRT and 2 DLP1 subunits. {ECO:0000269 PubMed:16262699}.
KEGG pathways: Terpenoid backbone biosynthesis
Reactome pathways: Metabolism; Ubiquinol biosynthesis
GO function: metal ion binding (IEA); protein heterodimerization activity (IDA); trans-hexaprenyltranstransferase activity (IEA)
GO process: isoprenoid biosynthetic process (IDA); protein heterotetramerization (IPI); ubiquinone biosynthetic process (IDA)
GO component: mitochondrion (IDA)
Domains: Isoprenoid synthase domain; Polyprenyl synthetase; Polyprenyl synthetase-related